SynGO synapse annotation of Vcp
Organism: Mus musculus
Type: Gene Ontology causal activity model
Rationale: Supplemental table S1 contains 698 synaptic proteins identified in three different experimental approaches: isolated PSD preparation, MAGUK-associated signalling complexes (MASC) and AMPA receptor complexes (ARCs). VCP was found in the isolated PSD fraction (which may contain also presynaptic components). SynGO ID 483). 16/5/2017 Pim - Because PSD fraction does also contain some pre-synaptic proteins, the Gundelfinger lab chose the more broad term "synapse".. Experimental description: Here we present a large-scale proteomic analysis of the postsynaptic proteome (PSP) of mouse brain. p.17

Annotated activities:
1. activity of Vcp [PMID 16635246]
   occurs in: synapse (part of brain) [PMID 16635246]

Gene products: Vcp